Reaction: Glycogen, structure 5 (glycogenin-2[1,4-Glc]) (MNXM11717) [side 1] = Glycogen, structure 5 (glycogenin-2[1,4-Glc]) (MNXM11717) [side 2]
Mass and charge balanced. Transport between compartments.
Compounds:
- Glycogen, structure 5 (glycogenin-2[1,4-Glc]) (MNXM11717; biggM:glygn5)

The same reaction in each source database:
- BiGG: Glycogen, structure 5 (glycogenin-2[1,4-Glc]) [model boundary] = Glycogen, structure 5 (glycogenin-2[1,4-Glc]) [extracellular]

Names: Glycogen, structure 5 (glycogenin-2[1,4-Glc]) exchange

Source identifiers: BiGG EX_glygn5_e
MetaNetX MNXR142995
